SynGO synapse annotation of Nlgn1
GO-CAM causal activity model. Organism: Mus musculus.
Rationale: Figure 2b: immunofluorescence confocal imaging of overexpressed HA-tagged optoFGFR1 (photoactivatable version of FGFR1) in mouse hippocampal neurons showed localization to dendritic shafts and dendritic spines. Figure 2c: comparing between hippocampal cultures from wildtype and neuroligin-1 (NLGN1) mice, optogenetic stimulation of optoFGFR1 increases dendritic spine density in a Nlgn1-dependent manner. Figure 3, 4: Light activation of optoFGFR1 in CA1 neurons selectively increases AMPA receptor-mediated EPSCs in a Nlgn1-dependent manner. The light-induced increase in AMPA receptor-mediated EPSCs is specific to Y782 phosphorylation in Nlgn1. authors conclude: "Combined with computer simulations, our data support a model by which Nlgn1 tyrosine phosphorylation promotes the assembly of an excitatory post-synaptic scaffold that captures surface AMPA receptors. This optogenetic strategy highlights the impact of Nlgn1 intracellular signaling in synaptic differentiation and potentiation, while enabling an acute control of these mechanisms.". Experimental description: M&M: "Organotypic hippocampal slice cultures were prepared as described (Stoppini et al., 1991) from either wild type or Nlgn1 knock-out mice (C57Bl/6J strain) obtained from N. Brose (MPI Goettingen)." "Transfected construct Mus musculus optoFgfr1-HA Grusch et al., 2014 (PMID:24986882) (RRID:Addgene_58745)"

Annotated activities:
1. activity of Nlgn1 [cell-based assay, confocal microscopy, over expression analysis, patch-clamp recording: PMID 32324534]
   part of: regulation of postsynaptic density assembly (occurs in glutamatergic synapse (part of hippocampal formation)) [PMID 32324534]

Gene products: Nlgn1